Regulated entity: GJA5
Type: protein
Organism: Homo sapiens
Identifier: P36382
Protein name: Gap junction alpha-5 protein

Curated causal relations that act on it:
1. PRKACA (cAMP-dependent protein kinase catalytic subunit alpha) up-regulates the activity of GJA5 by phosphorylation at Ser345 (HSDKRRLsKASSKAR), Ser120 (RAKEVRGsGSYEYPV).
  Evidence (PMID 10728420; Homo sapiens, SK-HEP-1 cell): Gap junction channels formed of Cx40 are modulated by protein-kinase-A-mediated phosphorylation. Macroscopic conductance and permeability of Cx40 gap junctions is strongly increased by cAMP. two serine residues that can be phosphorylated by PKA, S120 and S345